Reaction catalysed:
- Release of a C-terminal dipeptide, oligopeptide-|-Xaa-Yaa, when Xaa is not Pro, and Yaa is neither Asp nor Glu. Thus, conversion of angiotensin I to angiotensin II, with increase in vasoconstrictor activity, but no action on angiotensin II
Rhea reactions: angiotensin I + H2O = L-histidyl-L-leucine + angiotensin II (RHEA:63560)
Cofactors recorded on its proteins: Zn(2+) (13), chloride (10)

Swiss-Prot proteins (13 in 12 organisms):
- Bos taurus (Bovine): ACE (P12820)
- Drosophila melanogaster (Fruit fly): Acer (Q9VLJ6), Ance (Q10714)
- Gallus gallus (Chicken): ACE (Q10751)
- Haematobia irritans exigua (Buffalo fly): ACE (Q10715)
- Homo sapiens (Human): ACE (P12821)
- Mesocricetus auratus (Golden hamster): Ace (Q50JE5)
- Mus musculus (Mouse): Ace (P09470)
- Oryctolagus cuniculus (Rabbit): ACE (P12822)
- Pan troglodytes (Chimpanzee): ACE (Q9GLN7)
- Rattus norvegicus (Rat): Ace (P47820)
- Sus scrofa (Pig): ACE (F1RRW5)
- Theromyzon tessulatum (Duck leech): ACE (Q6Q4G4)

This is EC 3.4.15.1, peptidyl-dipeptidase A.
Other names: ACE; angiotensin I-converting enzyme; carboxycathepsin; dipeptidyl carboxypeptidase I; kininase II; peptidase P; peptidyl dipeptidase I
Class: Hydrolases (EC 3.-.-.-) > Acting on peptide bonds (peptidases) (EC 3.4.-.-) > Peptidyl-dipeptidases (EC 3.4.15.-)
Comments:
- Cl(-)-dependent.
- A glycoprotein that is generally membrane-bound.
- Active at neutral pH.
- Only single dipeptides are released from angiotensin I and bradykinin because of the lack of activity on bonds involving proline.
- Belongs to peptidase family M2.
